MNXR200848: reaction in the MetaNetX namespace

Reaction: AH2 + chermesin D + O2 = asnovolin I + A + H2O
Not balanced or not checked.
Compounds:
- AH2 (MNXM1105763; chebi:17499), H4*, charge 0, SMILES [H][*]([H])([H])[H]
- chermesin D (MNXM1119499; chebi:156464), C25H33O5, charge -1, SMILES CC1=C2O[C@@]3(C[C@]2(C)C(C)=C(C(=O)[O-])C1=O)[C@@H](C)CC[C@H]1C(C)(C)C(=O)CC[C@@]13C
- O2 (MNXM735438; chebi:15379), O2, charge 0, SMILES O=O
- asnovolin I (MNXM1128835; chebi:167684), C25H33O6, charge -1, SMILES CC1=C2O[C@@]3(C[C@]2(C)C(C)=C(C(=O)[O-])C1=O)[C@@H](C)CC[C@H]1C(C)(C)OC(=O)CC[C@@]13C
- A (MNXM35; chebi:13193), H4*, charge 0, SMILES [H][*]([H])([H])[H]
- H2O (WATER; mnx:WATER), H2O, charge 0, SMILES [H]O[H]

The same reaction in each source database:
- Rhea 67048: chermesin D + AH2 + O2 = asnovolin I + A + H2O
